Protoporphyrin-IX biosynthesis in Clostridium botulinum (strain Hall / ATCC 3502 / NCTC 13319 / Type A)

Class: Porphyrin-containing compound metabolism

Sub-pathway: coproporphyrinogen-III from 5-aminolevulinate
Step 2 of 4: Porphobilinogen deaminase, gene hemC (CBO0920), UniProt A5I0B2, EC 2.5.1.61
  4 porphobilinogen + H2O = hydroxymethylbilane + 4 NH4(+) [RHEA:13185]
  Cofactors: dipyrromethane
  Evidence for the pathway: by sequence model
